MNXR198314: Fatty Acid Beta Oxidation (C18:2->C16:2), Mitochondrial

Reaction: NADH (MNXM10) + acetyl-CoA (MNXM1104266) + FADH2 (MNXM1105762) + 7,10-Hexadecadienoyl Coenzyme A (MNXM1372157) + 3 H(+) (MNXM1) = FAD (MNXM1364149) + CoA (MNXM727276) + (9Z,12Z)-octadecadienoyl-CoA (MNXM735506) + NAD(+) (MNXM8) + H2O (WATER)
Mass and charge balanced.
Compounds:
- NADH (MNXM10; chebi:57945), C21H27N7O14P2, charge -2, SMILES NC(=O)C1=CN([C@@H]2O[C@H](COP(=O)([O-])OP(=O)([O-])OC[C@H]3O[C@@H](N4C=NC5=C4N=CN=C5N)[C@H](O)[C@@H]3O)[C@@H](O)[C@H]2O)C=CC1
- acetyl-CoA (MNXM1104266; chebi:57288), C23H34N7O17P3S, charge -4, SMILES CC(=O)SCCNC(=O)CCNC(=O)[C@H](O)C(C)(C)COP(=O)([O-])OP(=O)([O-])OC[C@H]1O[C@@H](N2C=NC3=C2N=CN=C3N)[C@H](O)[C@@H]1OP(=O)([O-])[O-]
- FADH2 (MNXM1105762; chebi:58307), C27H33N9O15P2, charge -2, SMILES CC1=CC2=C(C=C1C)N(C[C@H](O)[C@H](O)[C@H](O)COP(=O)([O-])OP(=O)([O-])OC[C@H]1O[C@@H](N3C=NC4=C3N=CN=C4N)[C@H](O)[C@@H]1O)C1=C(N2)C(=O)NC(=O)N1
- 7,10-Hexadecadienoyl Coenzyme A (MNXM1372157; biggM:hexddcoa), C37H58N7O17P3S, charge -4, SMILES CCCCCC=CCC=CCCCCCC(=O)SCCNC(=O)CCNC(=O)[C@H](O)C(C)(C)COP(=O)([O-])OP(=O)([O-])OC[C@H]1O[C@@H](N2C=NC3=C(N)N=CN=C32)[C@H](O)[C@@H]1OP(=O)([O-])[O-]
- H(+) (MNXM1; mnx:PROTON), H, charge 1, SMILES [H+]
- FAD (MNXM1364149; chebi:57692), C27H33N9O15P2, charge 0, SMILES CC1=CC2=C(C=C1C)N(C[C@H](O)[C@H](O)[C@H](O)COP(=O)(O)OP(=O)(O)OC[C@H]1O[C@@H](N3C=NC4=C3N=CN=C4N)[C@H](O)[C@@H]1O)C1=NC(=O)NC(=O)C1=N2
- CoA (MNXM727276; chebi:57287), C21H32N7O16P3S, charge -4, SMILES CC(C)(COP(=O)([O-])OP(=O)([O-])OC[C@H]1O[C@@H](N2C=NC3=C2N=CN=C3N)[C@H](O)[C@@H]1OP(=O)([O-])[O-])[C@@H](O)C(=O)NCCC(=O)NCCS
- (9Z,12Z)-octadecadienoyl-CoA (MNXM735506; chebi:57383), C39H62N7O17P3S, charge -4, SMILES CCCCC/C=C\C/C=C\CCCCCCCC(=O)SCCNC(=O)CCNC(=O)[C@H](O)C(C)(C)COP(=O)([O-])OP(=O)([O-])OC[C@H]1O[C@@H](N2C=NC3=C2N=CN=C3N)[C@H](O)[C@@H]1OP(=O)([O-])[O-]
- NAD(+) (MNXM8; chebi:57540), C21H26N7O14P2, charge -1, SMILES NC(=O)C1=CC=C[N+]([C@@H]2O[C@H](COP(=O)([O-])OP(=O)([O-])OC[C@H]3O[C@@H](N4C=NC5=C4N=CN=C5N)[C@H](O)[C@@H]3O)[C@@H](O)[C@H]2O)=C1
- H2O (WATER; mnx:WATER), H2O, charge 0, SMILES [H]O[H]

The same reaction in each source database:
- BiGG FAOXC182C162m (Fatty Acid Beta Oxidation (C18:2->C16:2), Mitochondrial): Acetyl-CoA + Flavin adenine dinucleotide reduced + H+ + Nicotinamide adenine dinucleotide - reduced + 7,10-Hexadecadienoyl Coenzyme A = Coenzyme A + Flavin adenine dinucleotide oxidized + H2O H2O + Nicotinamide adenine dinucleotide + Linoleic coenzyme A
